mir430c-5 (ZFIN:ZDB-MIRNAG-090929-217)
GO-CAM causal activity model. Organism: Danio rerio.

Annotated activities:
- mir430c-5 acts causally upstream of or within ventricular system development [PMID 20448148]